OST1B, ribophorin I (Arabidopsis thaliana)

Lipid-related gene in the LIPID MAPS Proteome Database (LMP010157). Gene ID 814701. UniProt Q9ZUA0.

Synonyms: T8O11.11; T8O11_11
EC Number: 2.4.99.18
KEGG pathways: N-Glycan biosynthesis; Protein processing in endoplasmic reticulum
Reactome pathways: SRP-dependent cotranslational protein targeting to membrane
GO function: dolichyl-diphosphooligosaccharide-protein glycotransferase activity (IEA)
GO process: protein glycosylation (IEA)
GO component: endoplasmic reticulum (IDA); integral component of membrane (IEA); plant-type cell wall (IDA); plasma membrane (IDA); vacuolar membrane (IDA)
Domains: Ribophorin_I